FabR regulon
Shewanella sp MR-4, RegPrecise 3

Biological process: Fatty acid biosynthesis
Effector: Unsaturated acyl-ACP; Unsaturated acyl-CoA
Regulator family: TetR
Regulator locus tag: Shewmr4_0177
Regulog: FabR - Shewanellaceae
Regulator type: Transcription factor
Regulation mode: repressor
Size: 8 genes in 7 operons
Method: comparative genomics reconstruction; positions are relative to the first gene's start codon

Regulated operons:
- hylII. Site: AGCTTACACGTGTAAGCT at -84 (score 6.4). Genes: hylII (Shewmr4_1879): COG1272: Predicted membrane protein hemolysin III homolog.
- OLE1. Site: AGCTTACAGTTGTACGCT at -21 (score 6.2). Genes: OLE1 (Shewmr4_0176): Fatty acid desaturase (EC 1.14.19.1).
- lcfE. Site: GCGGTACACTTGTAAGCT at -34 (score 4.8). Genes: lcfE (Shewmr4_0078): Long-chain-fatty-acid--CoA ligase (EC 6.2.1.3).
- fadL. Site: AGCGTACATGTGTACGCT at -311 (score 6.4). Genes: fadL (Shewmr4_1397): Long-chain fatty acid transport protein.
- plsC-rraB. Site: AGCTTACAGATGTAAACA at -41 (score 4.9). Genes: plsC (Shewmr4_0569): 1-acyl-sn-glycerol-3-phosphate acyltransferase (EC 2.3.1.51); rraB (Shewmr4_0570): Ribonuclease E inhibitor RraB.
- fabR. Site: AGCGTACAACTGTAAGCT at -119 (score 6.2). Genes: fabR (Shewmr4_0177): Unsaturated fatty acid biosythesis repressor FabR, TetR family.
- fabA. Site: AGCTTACACGTGTTCGCT at -53 (score 6.3). Genes: fabA (Shewmr4_1545): 3-hydroxydecanoyl-[acyl-carrier-protein] dehydratase (EC 4.2.1.60).
